3,5-dihydroxy-4'-methoxystilbene
organism not stated, Comparative Toxicogenomics Database, MeSH C439024

3,5-dihydroxy-4'-methoxystilbene results in decreased activity of protein:
- CBR1 (PMID 24064738)

Effects on cell and tissue processes:
- 3,5-dihydroxy-4'-methoxystilbene results in increased cell redox homeostasis (PMID 27159630)
- [3,5-dihydroxy-4'-methoxystilbene results in increased cell redox homeostasis] which results in decreased abundance of perhydroxyl radical (PMID 27159630)
